Automatic matches of the figure's words to Homo sapiens gene names (unchecked): ST6GALNAC6, STAT3, CD276, CD151, LAMP1, CXCR1

Caption: Proposed model of sialic acid–Siglec-7–mediated regulation of EVT invasion through the ST6GALNAC6–sialic acid–Siglec-7–IL-8–STAT3 signaling axis. Schematic representation of the working model: enhanced sialylation of EVT membrane glycoproteins—driven by ST6GALNAC6—facilitates recognition by Siglec-7 expressed on dNK cells. This interaction promotes the activation of the IL-8–STAT3 signaling pathway, which supports EVT cell migration and invasion. Disruption of sialylation or Siglec-7 engagement impairs this pathway and reduces EVT invasiveness, potentially contributing to the pathogenesis of RPL. Figure created with BioRender.com (https://BioRender.com/dxxt5az)
Paper: Deficient extravillous trophoblast invasion caused by impaired sialylation–Siglec-7 interaction contributes to recurrent pregnancy loss. Linyu Zhang, et al. Cell Death Dis. 2026 Dec;17(1). PMC13031383, F0
Pathway figure: Proposed model of sialic acid–Siglec-7–mediated regulation of EVT invasion through the ST6GALNAC6–sialic acid–Siglec-7–IL-8–STAT3 signaling axis
